Ascorbate and aldarate metabolism in Acinetobacter baumannii AYE
Subsystem of iCN718, a genome-scale metabolic model of Acinetobacter baumannii AYE. It holds 1 reaction and 4 genes.

1. Aldehyde dehydrogenase  D Glucuronolactone  NADH (ALDD32), EC 1.2.1.3
   D Glucurone C6H8O6 + 2 H2O + NAD+ ⇌ D-Glucarate + 3 H+ + NADH  (cytosol)
   Genes: ABAYE_RS05595 or ABAYE_RS07685 or ABAYE_RS11785 or ABAYE_RS14150

Genes: ABAYE_RS05595, ABAYE_RS07685, ABAYE_RS11785, ABAYE_RS14150